L-threonine biosynthesis in Escherichia coli (strain 55989 / EAEC)

Class: Amino-acid biosynthesis

Sub-pathway: L-threonine from L-aspartate
Step 4 of 5: Homoserine kinase, gene thrB (EC55989_0003), UniProt B7L4C8, EC 2.7.1.39
  L-homoserine + ATP = O-phospho-L-homoserine + ADP + H(+) [RHEA:13985]
  Location: Cytoplasm
  Evidence for the pathway: by sequence model
